# Methylmalonic aciduria
Organism: Homo sapiens
Source: DisGeNet, disease

Members (10):
- ACSF3, CAVIN1, CRABP2, CYCS, GPD2, MMUT, SEPTIN11, SEPTIN2, SOD2, SUCLG2